Reaction: L-glutamate 5-semialdehyde (MNXM1093051) + H(+) (MNXM1) + NADP(+) (MNXM5) + phosphate (MNXM9) = NADPH (MNXM738702) + D-alpha-glutamyl phosphate (MNXM8487)
Mass and charge balanced.

The same reaction in each source database:
- ModelSEED: NADPH + H+ + alpha-D-Glutamyl phosphate = NADP + Phosphate + L-Glutamate5-semialdehyde

Names: Gamma-glutamyl phosphate reductase; PRO2_2

Source identifiers: ModelSEED rxn13072
MetaNetX MNXR137333
